L-valine biosynthesis in Shigella sonnei (strain Ss046)

Class: Amino-acid biosynthesis

Sub-pathway: L-valine from pyruvate
Step 2 of 4: Ketol-acid reductoisomerase (NADP(+)), gene ilvC (SSON_3945), UniProt Q3YVJ0, EC 1.1.1.86
  (2R)-2,3-dihydroxy-3-methylbutanoate + NADP(+) = (2S)-2-acetolactate + NADPH + H(+) [RHEA:22068]
  (2R,3R)-2,3-dihydroxy-3-methylpentanoate + NADP(+) = (S)-2-ethyl-2-hydroxy-3-oxobutanoate + NADPH + H(+) [RHEA:13493]
  Cofactors: Mg(2+)
  Evidence for the pathway: by sequence model
Step 3 of 4: Dihydroxy-acid dehydratase, gene ilvD (SSON_3942), UniProt Q3YVJ3, EC 4.2.1.9
  (2R)-2,3-dihydroxy-3-methylbutanoate => 3-methyl-2-oxobutanoate + H2O [RHEA:24809]
  (2R,3R)-2,3-dihydroxy-3-methylpentanoate => (S)-3-methyl-2-oxopentanoate + H2O [RHEA:27694]
  Cofactors: [2Fe-2S] cluster, Mg(2+)
  Function: Functions in the biosynthesis of branched-chain amino acids. Catalyzes the dehydration of (2R,3R)-2,3-dihydroxy-3-methylpentanoate (2,3-dihydroxy-3-methylvalerate) into 2-oxo-3-methylpentanoate (2-oxo-3-methylvalerate) and of (2R)-2,3-dihydroxy-3-methylbutanoate (2,3-dihydroxyisovalerate) into 2-oxo-3-methylbutanoate (2-oxoisovalerate), the penultimate precursor to L-isoleucine and L-valine, respectively.
  Evidence for the pathway: by sequence model
